Organism: Homo sapiens
Source: CollecTRI2
Regulator class: DNA-binding transcription factor
Content: signed links from curated resources and from text mining of abstracts (ExTRI2); counts in brackets are statements of an increase or a decrease

Targets with no sign in the literature, given a positive sign by the database's default rules (3):
- KCNB2 (potassium voltage-gated channel subfamily B member 2): ExTRI2; PMID 32451840
- NRXN1 (neurexin 1): ExTRI2; PMID 32451840
- SYN2 (synapsin II): ExTRI2; PMID 32451840

Regulator: ZNF688 (zinc finger protein 688)
